yeast-GEM: Transport [c, mm]
Organism: Saccharomyces cerevisiae S288C
15 reactions and 1 gene.

1. H2O transport, cytoplasm-mitochondrial membrane
   H2O [cytoplasm] <=> H2O [mitochondrial membrane]

2. carbon dioxide transport, cytoplasm-mitochondrial membrane
   CO2 [cytoplasm] <=> CO2 [mitochondrial membrane]

3. palmitoleoyl-CoA transport, cytoplasm-mitochondrial membrane
   palmitoleoyl-CoA(4-) [cytoplasm] <=> palmitoleoyl-CoA(4-) [mitochondrial membrane]

4. oleoyl-CoA transport, cytoplasm-mitochondrial membrane
   oleoyl-CoA [cytoplasm] <=> oleoyl-CoA [mitochondrial membrane]

5. diglyceride (1-16:0, 2-16:1) transport, mitochondrial membrane-cytoplasm
   diglyceride (1-16:0, 2-16:1) [mitochondrial membrane] <=> diglyceride (1-16:0, 2-16:1) [cytoplasm]

6. diglyceride (1-16:1, 2-16:1) transport, mitochondrial membrane-cytoplasm
   diglyceride (1-16:1, 2-16:1) [mitochondrial membrane] <=> diglyceride (1-16:1, 2-16:1) [cytoplasm]

7. diglyceride (1-18:0, 2-16:1) transport, mitochondrial membrane-cytoplasm
   diglyceride (1-18:0, 2-16:1) [mitochondrial membrane] <=> diglyceride (1-18:0, 2-16:1) [cytoplasm]

8. diglyceride (1-18:1, 2-16:1) transport, mitochondrial membrane-cytoplasm
   diglyceride (1-18:1, 2-16:1) [mitochondrial membrane] <=> diglyceride (1-18:1, 2-16:1) [cytoplasm]

9. diglyceride (1-16:0, 2-18:1) transport, mitochondrial membrane-cytoplasm
   diglyceride (1-16:0, 2-18:1) [mitochondrial membrane] <=> diglyceride (1-16:0, 2-18:1) [cytoplasm]

10. diglyceride (1-16:1, 2-18:1) transport, mitochondrial membrane-cytoplasm
   diglyceride (1-16:1, 2-18:1) [mitochondrial membrane] <=> diglyceride (1-16:1, 2-18:1) [cytoplasm]

11. palmitate transport, mitochondrial membrane-cytoplasm
   palmitate [mitochondrial membrane] <=> palmitate [cytoplasm]

12. stearate transport, mitochondrial membrane-cytoplasm
   stearate [mitochondrial membrane] <=> stearate [cytoplasm]

13. coenzyme A transport, mitochondrial membrane-cytoplasm
   CoA [mitochondrial membrane] <=> CoA [cytoplasm]
   Genes: LEU5 [YHR002W]

14. phosphatidylglycerol transport
   phosphatidylglycerol backbone [mitochondrial membrane] => phosphatidylglycerol backbone [cytoplasm]
   Note: pseudo-reaction part of the SLIMEr formalism (PR #112); units in mg/gDWh

15. cardiolipin transport
   cardiolipin backbone [mitochondrial membrane] => cardiolipin backbone [cytoplasm]
   Note: pseudo-reaction part of the SLIMEr formalism (PR #112); units in mg/gDWh